Pathway: isopentenyl diphosphate biosynthesis via DXP pathway
Organism: Burkholderia mallei (strain ATCC 23344)

Class: Isoprenoid biosynthesis

Sub-pathway: isopentenyl diphosphate from 1-deoxy-D-xylulose 5-phosphate
Step 1 of 6: 1-deoxy-D-xylulose 5-phosphate reductoisomerase, gene dxr (BMA1549), UniProt Q62JD0, EC 1.1.1.267
  1-deoxy-D-xylulose 5-phosphate + NADPH + H(+) => 2-C-methyl-D-erythritol 4-phosphate + NADP(+) [RHEA:13717]
  Cofactors: Mg(2+), Mn(2+)
  Function: Catalyzes the NADPH-dependent rearrangement and reduction of 1-deoxy-D-xylulose-5-phosphate (DXP) to 2-C-methyl-D-erythritol 4-phosphate (MEP).
  Evidence for the pathway: by sequence model
Step 2 of 6: 2-C-methyl-D-erythritol 4-phosphate cytidylyltransferase, gene ispD (BMA1490), UniProt Q62JI5, EC 2.7.7.60
  2-C-methyl-D-erythritol 4-phosphate + CTP + H(+) = 4-CDP-2-C-methyl-D-erythritol + diphosphate [RHEA:13429]
  Function: Catalyzes the formation of 4-diphosphocytidyl-2-C-methyl-D-erythritol from CTP and 2-C-methyl-D-erythritol 4-phosphate (MEP).
  Evidence for the pathway: by sequence model
Step 3 of 6: 4-diphosphocytidyl-2-C-methyl-D-erythritol kinase, gene ispE (BMA3118), UniProt Q62FC4, EC 2.7.1.148
  4-CDP-2-C-methyl-D-erythritol + ATP = 4-CDP-2-C-methyl-D-erythritol 2-phosphate + ADP + H(+) [RHEA:18437]
  Evidence for the pathway: by sequence model
Step 4 of 6: 2-C-methyl-D-erythritol 2,4-cyclodiphosphate synthase, gene ispF (BMA1489), UniProt Q62JI6, EC 4.6.1.12
  4-CDP-2-C-methyl-D-erythritol 2-phosphate = 2-C-methyl-D-erythritol 2,4-cyclic diphosphate + CMP [RHEA:23864]
  Cofactors: a divalent metal cation
  Evidence for the pathway: by sequence model
Step 5 of 6: 4-hydroxy-3-methylbut-2-en-1-yl diphosphate synthase (flavodoxin), gene ispG (BMA1345), UniProt Q62JW4, EC 1.17.7.3
  (2E)-4-hydroxy-3-methylbut-2-enyl diphosphate + oxidized [flavodoxin] + H2O + 2 H(+) = 2-C-methyl-D-erythritol 2,4-cyclic diphosphate + reduced [flavodoxin] [RHEA:43604]
  Cofactors: [4Fe-4S] cluster
  Evidence for the pathway: by sequence model
Step 6 of 6: 4-hydroxy-3-methylbut-2-enyl diphosphate reductase 1, gene ispH1 (BMAA1962), UniProt Q629Z7, EC 1.17.7.4
  isopentenyl diphosphate + 2 oxidized [2Fe-2S]-[ferredoxin] + H2O = (2E)-4-hydroxy-3-methylbut-2-enyl diphosphate + 2 reduced [2Fe-2S]-[ferredoxin] + 2 H(+) [RHEA:24488]
  dimethylallyl diphosphate + 2 oxidized [2Fe-2S]-[ferredoxin] + H2O = (2E)-4-hydroxy-3-methylbut-2-enyl diphosphate + 2 reduced [2Fe-2S]-[ferredoxin] + 2 H(+) [RHEA:24825]
  Cofactors: [4Fe-4S] cluster
  Function: Catalyzes the conversion of 1-hydroxy-2-methyl-2-(E)-butenyl 4-diphosphate (HMBPP) into a mixture of isopentenyl diphosphate (IPP) and dimethylallyl diphosphate (DMAPP). Acts in the terminal step of the DOXP/MEP pathway for isoprenoid precursor biosynthesis.
  Evidence for the pathway: by sequence model
Step 6 of 6: 4-hydroxy-3-methylbut-2-enyl diphosphate reductase 2, gene ispH2 (BMA2228), UniProt Q62HM8, EC 1.17.7.4
  isopentenyl diphosphate + 2 oxidized [2Fe-2S]-[ferredoxin] + H2O = (2E)-4-hydroxy-3-methylbut-2-enyl diphosphate + 2 reduced [2Fe-2S]-[ferredoxin] + 2 H(+) [RHEA:24488]
  dimethylallyl diphosphate + 2 oxidized [2Fe-2S]-[ferredoxin] + H2O = (2E)-4-hydroxy-3-methylbut-2-enyl diphosphate + 2 reduced [2Fe-2S]-[ferredoxin] + 2 H(+) [RHEA:24825]
  Cofactors: [4Fe-4S] cluster
  Evidence for the pathway: by sequence model
